Sengupta2015 - Knowledge base model of human energy pool network (HEPNet) (BioModels BIOMD0000000579) (part 2 of 3)

Organism: Homo sapiens
Publication: PMID 26053019
Annotated as: GO:0006091

Sengupta2015 - Knowledge base model of human energy pool network (HEPNet)
This model is described in the article:
HEPNet: A Knowledge Base Model of Human Energy Pool Network for Predicting the Energy Availability Status of an Individual.
Sengupta A, Grover M, Chakraborty A, Saxena S.
PLoS ONE 2015; 10(6): e0127918
Abstract:
HEPNet is an electronic representation of metabolic reactions occurring within human cellular organization focusing on inflow and outflow of the energy currency ATP, GTP and other energy associated moieties. The backbone of HEPNet consists of primary bio-molecules such as carbohydrates, proteins and fats which ultimately constitute the chief source for the synthesis and obliteration of energy currencies in a cell. A series of biochemical pathways and reactions constituting the catabolism and anabolism of various metabolites are portrayed through cellular compartmentalization. The depicted pathways function synchronously toward an overarching goal of producing ATP and other energy associated moieties to bring into play a variety of cellular functions. HEPNet is manually curated with raw data from experiments and is also connected to KEGG and Reactome databases. This model has been validated by simulating it with physiological states like fasting, starvation, exercise and disease conditions like glycaemia, uremia and dihydrolipoamide dehydrogenase deficiency (DLDD). The results clearly indicate that ATP is the master regulator under different metabolic conditions and physiological states. The results also highlight that energy currencies play a minor role. However, the moiety creatine phosphate has a unique character, since it is a ready-made source of phosphoryl groups for the rapid synthesis of ATP from ADP. HEPNet provides a framework for further expanding the network diverse age groups of both the sexes, followed by the understanding of energetics in more complex metabolic pathways that are related to human disorders.

- Aldolase [default]: symbol s291; protein; initial 0; KEGG hsa:6888; EC 2.2.1.2; UniProt P37837 TALDO1; KEGG K00616
- Alanine [default]: symbol s14; protein; initial 333; KEGG C00041; CHEBI:16977
- Acyl-CoA dehydrogenase [mitochondria]: symbol s364; protein; initial 0; EC 1.1.1.35; KEGG K00022; KEGG hsa:3033; UniProt Q16836 HADH
- Aconitase [mitochondria]: symbol s354; protein; initial 0; EC 4.2.1.3; KEGG K01681; KEGG hsa:50; KEGG hsa:48; UniProt Q99798 ACO2; UniProt P21399 ACO1
- AcetylCoA [mitochondria]: symbol s326; simple molecule; initial 0; KEGG C00024; CHEBI:15351
- Acetone [mitochondria]: symbol s324; simple molecule; initial 30; KEGG C00207; CHEBI:15347
- AcetoacetylCoA [mitochondria]: symbol s321; simple molecule; initial 0; KEGG C00332; CHEBI:15345
- Acetoacetate Decarboxylase [mitochondria]: symbol s328; protein; initial 0; EC 4.1.1.4; KEGG K01574
- Acetoacetate [mitochondria]: symbol s323; simple molecule; initial 21; KEGG C00164; CHEBI:15344
- ATP [default]: symbol s63; simple molecule; initial 1390; KEGG C00002; CHEBI:15422
- ATP [mitochondria]: symbol s345; simple molecule; initial 1390; KEGG C00002; CHEBI:15422
- AMP [mitochondria]: symbol s47; simple molecule; initial 51; KEGG C00020; CHEBI:16027
- ADP [default]: symbol s46; simple molecule; initial 160; KEGG C00008; CHEBI:16761
- ADP [mitochondria]: symbol s346; simple molecule; initial 160; KEGG C00008; CHEBI:16761
- A CoA [mitochondria]: symbol s348; simple molecule; initial 0; KEGG C00008; CHEBI:16761
- 6PGluconate dehydrogenase [default]: symbol s192; protein; initial 0; EC 1.1.1.44; KEGG K00033; KEGG hsa:5226; UniProt P52209 PGD
- 6PGluconate [default]: symbol s182; simple molecule; initial 2720; KEGG C00345; CHEBI:48928
- 6PGDL [default]: symbol s181; simple molecule; initial 0.00762
- 3-PGA [default]: symbol s8; simple molecule; initial 47.2
- 2e [mit_inner_membrane]: symbol s259; protein; initial 0; KEGG hsa:6704; UniProt P22531 SPRR2E
- 2NADH [default]: symbol s300; simple molecule; initial 44; KEGG C00004; CHEBI:16908
- 2NAD+ [default]: symbol s301; simple molecule; initial 48; KEGG C00003; CHEBI:15846
- 2H+ [mitochondria]: symbol s358; ion; initial 0; KEGG C00080; CHEBI:15378
- 2H+ [IMS]: symbol s389; ion; initial 0; KEGG C00080; CHEBI:15378
- 2ATP [mitochondria]: symbol s29; simple molecule; initial 2780; KEGG C00002; CHEBI:15422
- 2ADP [mitochondria]: symbol s30; simple molecule; initial 320
- 2-PGA [default]: symbol s75; simple molecule; initial 14; KEGG C16658
- 1/2O2 [mitochondria]: symbol s256; simple molecule; initial 3480; KEGG C00007; CHEBI:15379
- 1,3-BiPGA [default]: symbol s74; simple molecule; initial 0.4
- Creatine phosphate [mitochondria]: symbol s124; simple molecule; initial 33
- Creatine [mit_outer_membrane]: symbol s123; simple molecule; initial 36.7
- Creatine Kinase [IMS]: symbol s400; protein; initial 0; EC 2.7.3.2; UniProt P12277 CKB

Reactions
1. re99: Pyruvate [default] => Alanine [default]
   modifier: Pyruvate [default]
   rate = s11 * k1
   with k1 = 1 substance
2. re7: Glutamine [mitochondria] => HCO3-+ NH4+ [mitochondria]
   modifier: Glutamine [mitochondria]
   rate = s340 * k1
   with k1 = 1 substance
3. re8: Glutamate [mitochondria] => HCO3-+ NH4+ [mitochondria]
   modifier: Glutamate [mitochondria]
   rate = s341 * k1
   with k1 = 1 substance
4. re14: Arginine [mitochondria] => Ornithine [mitochondria]
   modifier: Arginine [mitochondria]
   rate = s343 * k1
   with k1 = 1 substance
5. re37: F1,6P [default] <=> GA3P [default]
   modifier: F1,6P [default]
   rate = s73 * k1
   with k1 = 1 substance
6. re11: Citrulline [mitochondria] + ATP [mitochondria] => Citrullyl AMP intermediate [mitochondria] + ADP [mitochondria]
   modifiers: Citrulline [mitochondria], ATP [mitochondria]
   rate = s342 * s345 * k1
   with k1 = 1 substance
7. re12: Citrullyl AMP intermediate [mitochondria] + Aspartate [mitochondria] + ATP [mitochondria] => Arginosuccinate [mitochondria] + AMP [mitochondria] + PPi [mitochondria]
   modifiers: Citrullyl AMP intermediate [mitochondria], Aspartate [mitochondria], ATP [mitochondria]
   rate = s38 * s23 * s345 * k1
   with k1 = 1 substance
8. re81: Glyceraldehyde [default] => Glycerol3P [default]
   modifier: Glyceraldehyde [default]
   rate = s293 * k1
   with k1 = 1 substance
9. re85: Lactate [default] + NADH [default] => Glucose [default] + NAD+ [default]
   modifiers: Lactate [default], NADH [default]
   rate = s296 * s67 * k1
   with k1 = 1 substance
10. re27: F6P [default] + ATP [default] => F1,6P [default] + ADP [default]
   modifiers: F6P [default], ATP [default]
   rate = s3 * s63 * k1
   with k1 = 1 substance
11. re36: 3-PGA [default] + ATP [default] => 1,3-BiPGA [default] + ADP [default]
   modifiers: 3-PGA [default], ATP [default]
   rate = s8 * s63 * k1
   with k1 = 1 substance
12. re40: GA3P [default] + Pi [default] + NAD+ [default] => 1,3-BiPGA [default] + NADH [default] + H+ [default]
   modifiers: GA3P [default], Pi [default], NAD+ [default]
   rate = s35 * s44 * s93 * k1
   with k1 = 1 substance
13. re38: F1,6P [default] <=> DHAP [default]
   modifier: F1,6P [default]
   rate = s73 * k1
   with k1 = 1 substance
14. re49: UDP-Glucose [default] => Glycogen Primer [default]
   modifier: UDP-Glucose [default]
   rate = s335 * k1
   with k1 = 1 substance
15. re68: CyC [mit_inner_membrane] => Cya-a3 [mit_inner_membrane]
   modifier: CyC [mit_inner_membrane]
   rate = s262 * k1
   with k1 = 1 substance
16. re70: 1/2O2 [mitochondria] => Cya-a3 [mit_inner_membrane]
   modifier: 1/2O2 [mitochondria]
   rate = s256 * k1
   with k1 = 1 substance
17. re71: H2O [mitochondria] => Cya-a3 [mit_inner_membrane]
   modifier: H2O [mitochondria]
   rate = s347 * k1
   with k1 = 1 substance
18. re76: 2H+ [mitochondria] => Cya-a3 [mit_inner_membrane]
   modifier: 2H+ [mitochondria]
   rate = s358 * k1
   with k1 = 1 substance
19. re63: FeS [mitochondria] => 2e [mit_inner_membrane]
   modifier: FeS [mitochondria]
   rate = s374 * k1
   with k1 = 1 substance
20. re75: 2H+ [mitochondria] => 2e [mit_inner_membrane]
   modifier: 2H+ [mitochondria]
   rate = s358 * k1
   with k1 = 1 substance
21. re67: CyC2 [mit_inner_membrane] => CyC [mit_inner_membrane]
   modifier: CyC2 [mit_inner_membrane]
   rate = s263 * k1
   with k1 = 1 substance
22. re65: QH2 [mit_inner_membrane] => CyC2 [mit_inner_membrane]
   modifier: QH2 [mit_inner_membrane]
   rate = s388 * k1
   with k1 = 1 substance
23. re61: QH2 [mit_inner_membrane] => Cyb [mit_inner_membrane]
   modifier: QH2 [mit_inner_membrane]
   rate = s388 * k1
   with k1 = 1 substance
24. re69: 2H+ [mitochondria] => Q [mit_inner_membrane]
   modifier: 2H+ [mitochondria]
   rate = s358 * k1
   with k1 = 1 substance
25. re59: FeS [mit_inner_membrane] + FADH2 [mitochondria] => Q [mit_inner_membrane] + FAD [mitochondria]
   modifiers: FeS [mit_inner_membrane], FADH2 [mitochondria]
   rate = s377 * s353 * k1
   with k1 = 1 substance
26. re77: NADH [mitochondria] (s381) => FMN [mit_inner_membrane]
   modifier: NADH [mitochondria] (s381)
   rate = s381 * k1
   with k1 = 1 substance
27. re82: Glycerol3P [default] + FA [default] => Triglyceride [default]
   modifiers: Glycerol3P [default], FA [default]
   rate = s51 * s53 * k1
   with k1 = 1 substance
28. re86: Pyruvate [default] => Lactate [default]
   modifier: Pyruvate [default]
   rate = s11 * k1
   with k1 = 1 substance
29. re90: Lactose [default] => Galactose [default] + Glucose [default]
   modifier: Lactose [default]
   rate = s307 * k1
   with k1 = 1 substance
30. re93: HMGCoA [mitochondria] => Acetoacetate [mitochondria] + A CoA [mitochondria]
   modifier: HMGCoA [mitochondria]
   rate = s322 * k1
   with k1 = 1 substance
31. re1 (transport): Glutamine [default] => Glutamine [mitochondria]
   modifier: Glutamine [default]
   rate = s378 * k2
   with k1 = 1 substance, k2 = 1 substance
32. re10: Citrulline [mitochondria] => Citrulline [mitochondria]
   modifier: Citrulline [mitochondria]
   rate = s342 * k1
   with k1 = 1 substance
33. re9: Ornithine [mitochondria] + Carbamoyl phosphate [mitochondria] => Citrulline [mitochondria] + Pi [mitochondria]
   modifiers: Ornithine [mitochondria], Carbamoyl phosphate [mitochondria]
   rate = s34 * s33 * k1
   with k1 = 1 substance
34. re24 (dissociation): Arginosuccinate [mitochondria] => Arginine [mitochondria] + Fumarate [mitochondria]
   modifier: Arginosuccinate [mitochondria]
   rate = s39 * k1
   with k1 = 1 substance
35. re13: Arginine [mitochondria] + H2O [mitochondria] => Arginine [mitochondria] + UREA [mitochondria]
   modifiers: Arginine [mitochondria], H2O [mitochondria]
   rate = s343 * s347 * k1
   with k1 = 1 substance
36. re150: C22 Ketoacyl-CoA [mitochondria] => A CoA [mitochondria]
   modifier: C22 Ketoacyl-CoA [mitochondria]
   rate = s37 * k1
   with k1 = 1 substance
37. re151: C20 Ketoacyl-CoA [mitochondria] => A CoA [mitochondria]
   modifier: C20 Ketoacyl-CoA [mitochondria]
   rate = s66 * k1
   with k1 = 1 substance
38. re152: C6 Ketoacyl-CoA [mitochondria] => A CoA [mitochondria]
   modifier: C6 Ketoacyl-CoA [mitochondria]
   rate = s116 * k1
   with k1 = 1 substance
39. re153: C18 Ketoacyl-CoA [mitochondria] => A CoA [mitochondria]
   modifier: C18 Ketoacyl-CoA [mitochondria]
   rate = s80 * k1
   with k1 = 1 substance
40. re154: C8 Ketoacyl-CoA [mitochondria] => A CoA [mitochondria]
   modifier: C8 Ketoacyl-CoA [mitochondria]
   rate = s111 * k1
   with k1 = 1 substance
41. re155: C10 Ketoacyl-CoA [mitochondria] => A CoA [mitochondria]
   modifier: C10 Ketoacyl-CoA [mitochondria]
   rate = s108 * k1
   with k1 = 1 substance
42. re156: C16 Ketoacyl-CoA [mitochondria] => A CoA [mitochondria]
   modifier: C16 Ketoacyl-CoA [mitochondria]
   rate = s89 * k1
   with k1 = 1 substance
43. re157: C14 Ketoacyl-CoA [mitochondria] => A CoA [mitochondria]
   modifier: C14 Ketoacyl-CoA [mitochondria]
   rate = s100 * k1
   with k1 = 1 substance
44. re158: C12 Ketoacyl-CoA [mitochondria] => A CoA [mitochondria]
   modifier: C12 Ketoacyl-CoA [mitochondria]
   rate = s103 * k1
   with k1 = 1 substance
45. re100: FADH2 [mitochondria] => FADH2 [mitochondria]
   modifier: FADH2 [mitochondria]
   rate = s353 * k1
   with k1 = 1 substance
46. re78: FMN [mit_inner_membrane] => NAD+ [mitochondria]
   modifier: FMN [mit_inner_membrane]
   rate = s269 * k1
   with k1 = 1 substance
47. re104: NAD+ [mitochondria] => NAD+ [mitochondria]
   modifier: NAD+ [mitochondria]
   rate = s355 * k1
   with k1 = 1 substance
48. re105: NAD+ [mitochondria] => NAD+ [mitochondria]
   modifier: NAD+ [mitochondria]
   rate = s355 * k1
   with k1 = 1 substance
49. re106: NAD+ [mitochondria] => NAD+ [mitochondria]
   modifier: NAD+ [mitochondria]
   rate = s355 * k1
   with k1 = 1 substance
50. re108: NAD+ [mitochondria] => NAD+ [mitochondria]
   modifier: NAD+ [mitochondria]
   rate = s355 * k1
   with k1 = 1 substance
51. re107: FAD [mitochondria] => FAD [mitochondria]
   modifier: FAD [mitochondria]
   rate = s356 * k1
   with k1 = 1 substance
52. re62: Cyb [mit_inner_membrane] => FeS [mitochondria]
   modifier: Cyb [mit_inner_membrane]
   rate = s265 * k1
   with k1 = 1 substance
53. re58: FMN [mit_inner_membrane] => FeS [mit_inner_membrane]
   modifier: FMN [mit_inner_membrane]
   rate = s269 * k1
   with k1 = 1 substance
54. re66: FeS [mit_inner_membrane] => FeS [mit_inner_membrane]
   modifier: FeS [mit_inner_membrane]
   rate = s377 * k1
   with k1 = 1 substance
55. re5: Alanine [default] + Alpha KG [default] => Glutamate [default] + Alpha keto acid [default]
   modifiers: Alanine [default], Alpha KG [default]
   rate = s14 * s21 * k1
   with k1 = 1 substance
56. re2: Amino acids [default] + Alpha keto acid [default] => Glutamate [default] + Alpha KG [default]
   modifiers: Amino acids [default], Alpha keto acid [default]
   rate = s12 * s17 * k1
   with k1 = 1 substance
57. re101: NADH [mitochondria] (s351) => NADH [mitochondria] (s381)
   modifier: NADH [mitochondria] (s351)
   rate = s351 * k1
   with k1 = 1 substance
58. re102: NADH [mitochondria] (s351) => NADH [mitochondria] (s381)
   modifier: NADH [mitochondria] (s351)
   rate = s351 * k1
   with k1 = 1 substance
59. re103: NADH [mitochondria] (s351) => NADH [mitochondria] (s381)
   modifier: NADH [mitochondria] (s351)
   rate = s351 * k1
   with k1 = 1 substance
60. re109: NADH [mitochondria] (s351) => NADH [mitochondria] (s381)
   modifier: NADH [mitochondria] (s351)
   rate = s351 * k1
   with k1 = 1 substance
61. re60: Q [mit_inner_membrane] => QH2 [mit_inner_membrane]
   modifier: Q [mit_inner_membrane]
   rate = s267 * k1
   with k1 = 1 substance
62. re64: 2e [mit_inner_membrane] => QH2 [mit_inner_membrane]
   modifier: 2e [mit_inner_membrane]
   rate = s259 * k1
   with k1 = 1 substance
63. re72: FMN [mit_inner_membrane] => 2H+ [IMS]
   modifier: FMN [mit_inner_membrane]
   rate = s269 * k1
   with k1 = 1 substance
64. re73: QH2 [mit_inner_membrane] => 2H+ [IMS]
   modifier: QH2 [mit_inner_membrane]
   rate = s388 * k1
   with k1 = 1 substance
65. re74: QH2 [mit_inner_membrane] => 2H+ [IMS]
   modifier: QH2 [mit_inner_membrane]
   rate = s388 * k1
   with k1 = 1 substance
66. re89: Galactose1P [default] + 2NAD+ [default] => UDP-Glucose [default] + 2NADH [default] + H+ [default]
   catalyst: UDP glucose4epimerase [default]
   modifier: Galactose1P [default]
   rate = v1 * s302 / (k1 + s302)
   with v1 = 1 substance, k1 = 0.069 substance
67. re25: Glucose [default] + ATP [default] => G6P [default] + ADP [default]
   catalyst: Hexokinase [default]
   modifier: Glucose [default]
   rate = v1 * s71 / (k1 + s71)
   with v1 = 1 substance, k1 = 0.048 substance
68. re4: Glutamine [mitochondria] => Glutamate [mitochondria]
   catalyst: Glutaminase [mitochondria]
   modifier: Glutamine [mitochondria]
   rate = v1 * s340 / (k1 + s340)
   with v1 = 1 substance, k1 = 0.04 substance
69. re3 (transport): Glutamate [default] + OAA [mitochondria] => Glutamate [mitochondria] + Aspartate [mitochondria]
   catalyst: Aspartate aminotransferase [mitochondria]
   modifiers: Glutamate [default], OAA [mitochondria]
   rate = s379 * s50 * k1
   with k1 = 1 substance
70. re20: Succinate [mitochondria] + FAD [mitochondria] <=> Fumarate [mitochondria] + FADH2 [mitochondria]
   catalyst: Succinate dehydrogenase [mitochondria]
   modifier: Succinate [mitochondria]
   rate = v1 * s7 / (k1 + s7)
   with v1 = 1 substance, k1 = 875 substance
71. re21: Fumarate [mitochondria] + H2O [mitochondria] <=> Malate [mitochondria]
   catalyst: Fumarase [mitochondria]
   modifier: Fumarate [mitochondria]
   rate = v1 * s40 / (k1 + s40)
   with v1 = 1 substance, k1 = 0.013 substance
72. re22: Malate [mitochondria] + NAD+ [mitochondria] <=> OAA [mitochondria] + NADH [mitochondria] (s351) + H+ [mitochondria]
   catalyst: Malate dehydrogenase [mitochondria]
   modifier: Malate [mitochondria]
   rate = v1 * s9 / (k1 + s9)
   with v1 = 1 substance, k1 = 0.00038 substance
73. re33: F1,6P [default] + H2O [default] => F6P [default] + Pi [default]
   catalyst: F1,6BISPHOSPHATASE [default]
   modifier: F1,6P [default]
   rate = v1 * s73 / (k1 + s73)
   with v1 = 1 substance, k1 = 1.3 substance
74. re39: GA3P [default] <=> DHAP [default]
   catalyst: PHOSPHO TRIOSE ISOMERASE [default]
   modifier: GA3P [default]
   rate = v1 * s35 / (k1 + s35)
   with v1 = 1 substance, k1 = 13.6 substance
75. re6: HCO3-+ NH4+ [mitochondria] + 2ATP [mitochondria] => Carbamoyl phosphate [mitochondria] + 2ADP [mitochondria]
   catalyst: Carbamoyl phosphate synthetase I [mitochondria]
   modifier: HCO3-+ NH4+ [mitochondria]
   rate = v1 * s25 / (k1 + s25)
   with v1 = 1 substance, k1 = 13 substance
76. re29: 3-PGA [default] <=> 2-PGA [default]
   catalyst: PGA MUTASE [default]
   modifier: 3-PGA [default]
   rate = v1 * s8 / (k1 + s8)
   with v1 = 1 substance, k1 = 0.1 substance
77. re31: PEP [default] + ADP [default] => Pyruvate [default] + ATP [default]
   catalyst: PYRUVATE KINASE [default]
   modifier: PEP [default]
   rate = v1 * s10 / (k1 + s10)
   with v1 = 1 substance, k1 = 5.8 substance
78. re15: A CoA [mitochondria] + CO2 [mitochondria] + OAA [mitochondria] + H2O [mitochondria] => Citrate [mitochondria] + CoA-SH [mitochondria]
   catalyst: Citrate Synthase [mitochondria]
   modifier: A CoA [mitochondria]
   rate = v1 * s348 / (k1 + s348)
   with v1 = 1 substance, k1 = 0.11 substance
79. re23: Isocitrate [mitochondria] + NAD+ [mitochondria] => Alpha-KG [mitochondria] + CO2 [mitochondria] + NADH [mitochondria] (s351) + H+ [mitochondria]
   catalyst: Isocitrate dehydrogenase [mitochondria]
   modifier: Isocitrate [mitochondria]
   rate = v1 * s52 / (k1 + s52)
   with v1 = 1 substance, k1 = 73 substance
80. re18: Alpha-KG [mitochondria] + CoA-SH [mitochondria] + NAD+ [mitochondria] => S CoA [mitochondria] + CO2 [mitochondria] + NADH [mitochondria] (s351) + H+ [mitochondria]
   catalyst: Alpha-KG dehydrgenase complex [mitochondria]
   modifier: Alpha-KG [mitochondria]
   rate = v1 * s5 / (k1 + s5)
   with v1 = 1 substance, k1 = 490 substance
81. re19: S CoA [mitochondria] + GDP [mitochondria] <=> Succinate [mitochondria] + ATP [mitochondria] + CoA-SH [mitochondria]
   catalyst: S CoA synthase [mitochondria]
   modifier: S CoA [mitochondria]
   rate = v1 * s6 / (k1 + s6)
   with v1 = 1 substance, k1 = 0.09 substance
82. re32: G6P [default] + H20 [default] => Glucose [default] + Pi [default]
   catalyst: G-6-P Phosphatase [default]
   modifier: G6P [default]
   rate = v1 * s234 / (k1 + s234)
   with v1 = 1 substance, k1 = 2 substance
83. re26: G6P [default] <=> F6P [default]
   catalyst: Phosphohexo isomerase [default]
   modifier: G6P [default]
   rate = v1 * s234 / (k1 + s234)
   with v1 = 1 substance, k1 = 0.000213 substance
84. re41: 1,3-BiPGA [default] + NADH [default] + H+ [default] => GA3P [default] + Pi [default] + NAD+ [default]
   catalyst: G3P DEHYDROGENASE [default]
   modifier: 1,3-BiPGA [default]
   rate = v1 * s74 / (k1 + s74)
   with v1 = 1 substance, k1 = 33 substance
85. re28: 1,3-BiPGA [default] + ADP [default] => 3-PGA [default] + ATP [default]
   catalysts: PGA KINASE [default], Mg2+ [default]
   modifier: 1,3-BiPGA [default]
   rate = v1 * s74 / (k1 + s74)
   with v1 = 1 substance, k1 = 300 substance
86. re30: 2-PGA [default] => PEP [default]
   catalyst: ENOLASE [default]
   modifier: 2-PGA [default]
   rate = v1 * s75 / (k1 + s75)
   with v1 = 1 substance, k1 = 300 substance
87. re35: OXALOACETATE [default] + GDP [default] => PEP [default] + GTP [default]
   catalyst: PEP CARBOXYKINASE [default]
   modifier: OXALOACETATE [default]
   rate = v1 * s81 / (k1 + s81)
   with v1 = 1 substance, k1 = 791 substance
88. re34: Pyruvate [default] + ATP [default] => OXALOACETATE [default] + ADP [default]
   catalyst: PYRUVATE CARBOXYLASE [default]
   modifier: Pyruvate [default]
   rate = v1 * s11 / (k1 + s11)
   with v1 = 1 substance, k1 = 0.11 substance
89. re42 (transport): Pyruvate [default] + TPP [mitochondria] + Co-Ash [mitochondria] + NAD+ [mitochondria] + FAD [mitochondria] + LIPOATE [mitochondria] => A CoA [mitochondria] + NADH [mitochondria] (s351) + H+ [mitochondria]
   catalysts: PYRUVATE DEHYDROGENASE [mitochondria], Mg2+ [mitochondria]
   modifier: Pyruvate [default]
   rate = v1 * s11 / (k1 + s11)
   with v1 = 1 substance, k1 = 40 substance
90. re164 (transport): C22car_ims [IMS] => C22car_ims [mitochondria]
   catalyst: CAC [mit_inner_membrane]
   modifier: C22car_ims [IMS]
   rate = s127 * k1
   with k1 = 1 substance
91. re168 (transport): C14car_ims [IMS] => C14car_ims [mitochondria]
   catalyst: CAC [mit_inner_membrane]
   modifier: C14car_ims [IMS]
   rate = s135 * k1
   with k1 = 1 substance
92. re167 (transport): C16car_ims [IMS] => C16car_ims [mitochondria]
   catalyst: CAC [mit_inner_membrane]
   modifier: C16car_ims [IMS]
   rate = s133 * k1
   with k1 = 1 substance
93. re166 (transport): C18car_ims [IMS] => C18car_ims [mitochondria]
   catalyst: CAC [mit_inner_membrane]
   modifier: C18car_ims [IMS]
   rate = s131 * k1
   with k1 = 1 substance
94. re165 (transport): C20car_ims [IMS] => C20car_ims [mitochondria]
   catalyst: CAC [mit_inner_membrane]
   modifier: C20car_ims [IMS]
   rate = s129 * k1
   with k1 = 1 substance
95. re159: C22 AcylCoA_cyt [default] + Carnitine_cyt [default] => C22car_ims [IMS] + CoA-SH [default]
   catalyst: Creatine [mit_outer_membrane]
   modifiers: C22 AcylCoA_cyt [default], Carnitine_cyt [default]
   rate = s125 * s126 * k1
   with k1 = 1 substance
96. re160: C20 AcylCoA_cyt [default] + Carnitine_cyt [default] => C20car_ims [IMS] + CoA-SH [default]
   catalyst: Creatine [mit_outer_membrane]
   modifiers: C20 AcylCoA_cyt [default], Carnitine_cyt [default]
   rate = s128 * s126 * k1
   with k1 = 1 substance
97. re161: C18 AcylCoA_cyt [default] + Carnitine_cyt [default] => C18car_ims [IMS] + CoA-SH [default]
   catalyst: Creatine [mit_outer_membrane]
   modifiers: C18 AcylCoA_cyt [default], Carnitine_cyt [default]
   rate = s130 * s126 * k1
   with k1 = 1 substance
98. re162: C16 AcylCoA_cyt [default] + Carnitine_cyt [default] => C16car_ims [IMS] + CoA-SH [default]
   catalyst: Creatine [mit_outer_membrane]
   modifiers: C16 AcylCoA_cyt [default], Carnitine_cyt [default]
   rate = s132 * s126 * k1
   with k1 = 1 substance